Bamipine dihydrochloride
KEGG drug D07492
Also called: Soventol (TN)

Properties:
  Formula: C19H24N2. HCl
  Exact mass: 316.1706
  Mol weight: 316.87

Efficacy:
  Antiallergic, H1 receptor antagonist

Targets:
  HRH1

Pathways of the targets:
  Calcium signaling pathway (hsa04020)
  Neuroactive ligand-receptor interaction (hsa04080)

Interactions:
  Drug interaction

Class:
  Anti-allergic agent
  DG01557  Histamine receptor antagonist
  DG01482  Histamine receptor H1 antagonist

Classification:
  Anatomical Therapeutic Chemical (ATC) classification > D DERMATOLOGICALS > D04 ANTIPRURITICS, INCL. ANTIHISTAMINES, ANESTHETICS, ETC. > D04A ANTIPRURITICS, INCL. ANTIHISTAMINES, ANESTHETICS, ETC. > D04AA Antihistamines for topical use > D04AA15 Bamipine
  Anatomical Therapeutic Chemical (ATC) classification > R RESPIRATORY SYSTEM > R06 ANTIHISTAMINES FOR SYSTEMIC USE > R06A ANTIHISTAMINES FOR SYSTEMIC USE > R06AX Other antihistamines for systemic use > R06AX01 Bamipine
  Drug groups > Anti-allergic agent > DG01557  Histamine receptor antagonist > DG01482  Histamine receptor H1 antagonist > DG00388  Bamipine
  Target-based classification of drugs > G Protein-coupled receptors > Rhodopsin family > Histamine > HRH1

Comment:
  ATC code: D04AA15 R06AX01
  Chemical structure group: DG00388

Cross-references:
  CAS: 1229-69-2
  PubChem: 51091817
  LigandBox: D07492
